# PsrA - Various betaproteobacteria

Organism: Various betaproteobacteria
Source: RegPrecise 3
Regulator type: Transcription factor
Regulation mode: repressor
Genomes: Azoarcus sp. EbN1 (9 genes); Dechloromonas aromatica RCB (13 genes); Thauera sp. MZ1T (7 genes); Chromobacterium violaceum ATCC 12472 (16 genes); Laribacter hongkongensis HLHK9 (16 genes)
Most common sites: ATTAAAACGATCGTTTGAAT, ATTCAAACGTTCGTTTTATT, TTTCCAACAGTCATTTGAAT, TTTCAAACGTTTGTTTGAGA, ATTCAAACGAACGTATGAAT, AAGAAAACGTATGATTCAAA

Regulated gene orthologs, most conserved first:
- psrA (Predicted transcriptional regulator for fatty acid degradation PsrA, TetR family): 5 of 5 genomes (c1A220, Daro_1543, Tmz1t_0804, CV2724, LHK_01607)
- fadL (Long-chain fatty acid transport protein): 5 of 5 genomes (c1A203, Daro_1548, Tmz1t_0808, CV2721, LHK_01608)
- acdB (Enoyl-CoA hydratase (EC 4.2.1.17) / 3,2-trans-enoyl-CoA isomerase (EC 5.3.3.8) / 3-hydroxyacyl-CoA dehydrogenase (EC 1.1.1.35)): 5 of 5 genomes (ebA2315, Daro_1549, Tmz1t_0809, CV2720, LHK_01609)
- acdA (3-ketoacyl-CoA thiolase (EC 2.3.1.16) @ Acetyl-CoA acetyltransferase (EC 2.3.1.9)): 5 of 5 genomes (ebA2314, Daro_1550, Tmz1t_0810, CV2719, LHK_01610)
- fadE (Acyl-CoA dehydrogenase, short-chain specific (EC 1.3.99.2)): 4 of 5 genomes (c1A18, Daro_1544, Tmz1t_0805, CV2723)
- fadA (3-ketoacyl-CoA thiolase (EC 2.3.1.16) @ Acetyl-CoA acetyltransferase (EC 2.3.1.9)): 3 of 5 genomes (c1A212, Daro_1545, Tmz1t_0806)
- fadB (Enoyl-CoA hydratase (EC 4.2.1.17) / 3-hydroxyacyl-CoA dehydrogenase (EC 1.1.1.35) / 3-hydroxybutyryl-CoA epimerase (EC 5.1.2.3)): 3 of 5 genomes (c1A208, Daro_1547, Tmz1t_0807)
- fadD (Long-chain-fatty-acid--CoA ligase (EC 6.2.1.3)): 3 of 5 genomes (Daro_1553, CV4051, LHK_01931)
- acdH (Acyl-CoA dehydrogenase (EC 1.3.99.3)): 3 of 5 genomes (Daro_1555, CV1785, LHK_02264)
- etfB (Electron transfer flavoprotein, beta subunit): 2 of 5 genomes (CV3818, LHK_02913)
- etfA (Electron transfer flavoprotein, alpha subunit): 2 of 5 genomes (CV3817, LHK_02912)
- acdH2 (Acyl-CoA dehydrogenase (EC 1.3.99.3)): 2 of 5 genomes (CV3816, LHK_02910)
- fabF (3-oxoacyl-[acyl-carrier-protein] synthase, KASII (EC 2.3.1.41)): 2 of 5 genomes (CV3412, LHK_00568)
- etfD (Electron transfer flavoprotein-ubiquinone oxidoreductase (EC 1.5.5.1)): 2 of 5 genomes (CV3916, LHK_02892)
- echH (Enoyl-CoA hydratase (EC 4.2.1.17)): 1 of 5 genomes (ebA2313)
- fabK (Enoyl-[acyl-carrier-protein] reductase [FMN] (EC 1.3.1.9)): 1 of 5 genomes (CV2194)
- scp (SCP-2 sterol transfer family): 1 of 5 genomes (LHK_02406)
- fadH (2,4-dienoyl-CoA reductase [NADPH] (EC 1.3.1.34)): 1 of 5 genomes (LHK_00049)

Biological process: Fatty acid degradation
Effector: Oleate
Regulator family: TetR
